Fire Trol 934
Homo sapiens, Comparative Toxicogenomics Database, MeSH C508049

Interactions in context:
- Fire Trol 934 inhibits the reaction [Acetylcholine results in increased activity of [CHRNA4 protein co-treated with CHRNB2 protein]] (PMID 22750351)
